arcB
Escherichia coli K-12 MG1655, RegulonDB 14.5

Location: 3350689-3353025, reverse strand
Promoter sequences: the transcription start is the capital letter

Genes in order:
1. arcB (b3210): sensor histidine kinase ArcB

Transcription units:
- arcB, from promoter arcBp, start -24 from arcB, sequence gaattccgcatttctcacacaatttataacgtaactgtcagaattgggtattattggggcAggttgtcgtgaaggaattcc. Strong evidence, PMID 12581159, 31964733, 15988767.
